# 4-Hydroxy-2-quinolone <=> Platydesmine
KEGG reaction R08474

[Equation]
4-Hydroxy-2-quinolone <=> Platydesmine

[Compounds]
  4-Hydroxy-2-quinolone (C16716, C9H7NO2)
  Platydesmine (C16721, C15H17NO3)

[Substrate-product pairs]
  4-Hydroxy-2-quinolone / Platydesmine (RC02288)

[Pathways]
  Biosynthesis of various alkaloids (map00996)

[Comment]
  multi-step reaction (methyltransfer, prenyltransfer, cyclizing and hydroxylation)
  incomplete reaction
